Rho-related GTP-binding protein RhoU (gene RHOU, UniProt Q7L0Q8, HMDBP09122, locus 1q42.11-q42.3); also called CDC42-like GTPase 1, GTP-binding protein-like 1, Rho GTPase-like protein ARHU, Ryu GTPase, WRCH-1, Wnt-1 responsive Cdc42 homolog 1

Organism: Homo sapiens
Type: enzyme
EC: 3.6.5.2
Location: Cell membrane; Lipid-anchor; Lipid-anchor; Golgi apparatus membrane; Cytoplasmic side; Cell junction; Cell projection; focal adhesion; podosome
General function: Involved in GTP binding
Specific function: Acts upstream of PAK1 to regulate the actin cytoskeleton, adhesion turnover and increase cell migration. Stimulates quiescent cells to reenter the cell cycle. Has no detectable GTPase activity but its high intrinsic guanine nucleotide exchange activity suggests it is constitutively GTP- bound
Domains: Ras (PF00071)

Associated metabolites
Guanosine triphosphate; Magnesium; Guanosine diphosphate; Guanosine monophosphate

Gene Ontology
Component: intracellular; cell part
Function: nucleotide binding; binding; gtp binding; purine nucleotide binding; guanyl ribonucleotide binding; guanyl nucleotide binding
Process: intracellular signal transduction; small gtpase mediated signal transduction; biological regulation; regulation of biological process; regulation of cellular process; signal transduction

References
PMID 14702039, PMID 15489334, PMID 16710414, PMID 11459829, PMID 11894124, PMID 14731133, PMID 16751668, PMID 16046391, PMID 16472646, PMID 17620058